CD40-CD40L proximal activation of TRAF2 and TRAF5 (Human)
GO-CAM causal activity model. Organism: Homo sapiens.
Gene products: CD40, CD40LG, TRAF2, TRAF5

Activities:
1. cytokine activity, enabled by CD40LG [direct assay: PMID 9468137]
   input: CD40 [PMID 1280226]
   occurs in: extracellular region [PMID 9468137]
   part of: CD40 signaling pathway [PMID 1280226]
   directly positively regulates (+) step 2 (CD40 signaling receptor activity) [direct assay: PMID 21146232]

2. signaling receptor activity, enabled by CD40 [direct assay: PMID 38494863]
   input: TRAF2 [PMID 15708970]; TRAF5 [PMID 15708970]
   occurs in: plasma membrane [GO_REF:0000024]
   part of: CD40 signaling pathway [PMID 15708970]
   directly positively regulates (+) step 4 (TRAF2 ubiquitin protein ligase activity) [direct assay: PMID 38494863]; step 3 (TRAF5 ubiquitin protein ligase activity) [direct assay: PMID 38494863]

3. ubiquitin protein ligase activity, enabled by TRAF5 [direct assay: PMID 26453305]
   occurs in: cytoplasm [PMID 15121867]
   part of: CD40 signaling pathway [PMID 15708970]

4. ubiquitin protein ligase activity, enabled by TRAF2 [direct assay: PMID 20577214]
   occurs in: cytoplasm [PMID 19150425]
   part of: CD40 signaling pathway [PMID 15708970]